N(7)-methylguanine-tRNA biosynthesis in Methylobacillus flagellatus (strain ATCC 51484 / DSM 6875 / VKM B-1610 / KT)

Class: tRNA modification

Member: tRNA (guanine-N(7)-)-methyltransferase, gene trmB (Mfla_0231), UniProt Q1H4T5, EC 2.1.1.33
  guanosine(46) in tRNA + S-adenosyl-L-methionine = N(7)-methylguanosine(46) in tRNA + S-adenosyl-L-homocysteine [RHEA:42708]
  Evidence for the pathway: by sequence model
